Organism: Saccharomyces cerevisiae S288C
Source: YMDB

Reactions of these enzymes among the pathway's metabolites:
1. L-Leucine + Oxoglutaric acid => L-Glutamic acid + Ketoleucine; enzyme: Branched-chain-amino-acid aminotransferase, cytosolic (BAT2), Branched-chain-amino-acid aminotransferase, mitochondrial (BAT1)
2. Ketoleucine + hydron => 3-methylbutanal + Carbon dioxide; enzyme: Transaminated amino acid decarboxylase (ARO10), Thiamine metabolism regulatory protein THI3 (THI3)

Proteins:
Branched-chain-amino-acid aminotransferase, cytosolic (BAT2, YJR148W, P47176); Branched-chain-amino-acid aminotransferase, mitochondrial (BAT1, YHR208W, P38891); NADP-dependent alcohol dehydrogenase 7 (ADH7, YCR105W, P25377); Transaminated amino acid decarboxylase (ARO10, YDR380W, Q06408); NADP-dependent alcohol dehydrogenase 6 (ADH6, YMR318C, Q04894); Thiamine metabolism regulatory protein THI3 (THI3, YDL080C, Q07471)

Metabolites:
NAD; NADH; Oxoglutaric acid; L-Glutamic acid; L-Leucine; Ketoleucine; 3-methylbutanal; isoamylol; hydron; Carbon dioxide

Pathway: Leucine Degradation (PW002490)